MNXR168442: reaction in the MetaNetX namespace

Reaction: (2E,6E)-farnesyl diphosphate (MNXM1363833) + H(+) (MNXM1) + O2 (MNXM735438) + NADPH (MNXM738702) = (2E,6E)-omega-hydroxy-farnesyl diphosphate (MNXM146677) + NADP(+) (MNXM5) + H2O (WATER)
Mass and charge balanced.

The same reaction in each source database:
- Rhea 43988: (2E,6E)-farnesyl diphosphate + NADPH + O2 + H(+) = (2E,6E)-omega-hydroxy-farnesyl diphosphate + NADP(+) + H2O
